7,8-dihydroneopterin triphosphate biosynthesis in Vibrio vulnificus (strain CMCP6)

Class: Cofactor biosynthesis

Sub-pathway: 7,8-dihydroneopterin triphosphate from GTP
Step 1 of 1: GTP cyclohydrolase 1, gene folE (VV2_0543), UniProt Q8D6I7, EC 3.5.4.16
  GTP + H2O = 7,8-dihydroneopterin 3'-triphosphate + formate + H(+) [RHEA:17473]
  Evidence for the pathway: by sequence model
